hexose oxidase
Rhea reaction RHEA:59344

Enzyme classification: EC 1.1.3.5, hexose oxidase
Equation: D-maltose + O2 = D-maltobiono-1,5-lactone + H2O2
Left side:
- D-maltose [maltose]: CHEBI:17306; formula C12H22O11, charge 0; SMILES OC[C@H]1O[C@H](O[C@H]2[C@H](O)[C@@H](O)C(O)O[C@@H]2CO)[C@H](O)[C@@H](O)[C@@H]1O
- O2 [dioxygen]: CHEBI:15379; formula O2, charge 0; SMILES O=O
Right side:
- D-maltobiono-1,5-lactone: CHEBI:143029; formula C12H20O11, charge 0; SMILES O=C1O[C@H](CO)[C@@H](O[C@H]2O[C@H](CO)[C@@H](O)[C@H](O)[C@H]2O)[C@H](O)[C@H]1O
- H2O2 [hydrogen peroxide]: CHEBI:16240; formula H2O2, charge 0; SMILES OO
Reaction SMILES (left to right): OC[C@H]1O[C@H](O[C@H]2[C@H](O)[C@@H](O)C(O)O[C@@H]2CO)[C@H](O)[C@@H](O)[C@@H]1O.O=O>>O=C1O[C@H](CO)[C@@H](O[C@H]2O[C@H](CO)[C@@H](O)[C@H](O)[C@H]2O)[C@H](O)[C@H]1O.[H]OO[H]
Status: approved, chemically balanced.
Comment: Published in: Kulys, J., Tetianec, L. and Schneider, P. Specificity and kinetic parameters of recombinant Microdochium nivale carobhydrate oxidase. J. Mol. Catal. B (2001) 13: 95-101

Enzymes curated in Swiss-Prot (2 proteins, 2 organisms):
- Chondrus crispus (Carrageen Irish moss) (Polymorpha crispa): HOX, Hexose oxidase (P93762; experimental; PMID:9111074)
- Microdochium nivale (Pink snow mold) (Lanosa nivalis): MnCO, Carbohydrate oxidase (I1SB12; experimental; PMID:11179980)

Literature: PMID:11179980
